Pathway: NAD(+) biosynthesis
Organism: Bacillus cereus (strain G9842)

Class: Cofactor biosynthesis

Sub-pathway: deamido-NAD(+) from nicotinate D-ribonucleotide
Step 1 of 1: Probable nicotinate-nucleotide adenylyltransferase, gene nadD (BCG9842_B0785), UniProt B7IYI5, EC 2.7.7.18
  nicotinate beta-D-ribonucleotide + ATP + H(+) = deamido-NAD(+) + diphosphate [RHEA:22860]
  Evidence for the pathway: by sequence model

Sub-pathway: NAD(+) from deamido-NAD(+) (ammonia route)
Step 1 of 1: NH(3)-dependent NAD(+) synthetase, gene nadE (BCG9842_B3329), UniProt B7ITB1, EC 6.3.1.5
  deamido-NAD(+) + NH4(+) + ATP = AMP + diphosphate + NAD(+) + H(+) [RHEA:21188]
  Function: Catalyzes the ATP-dependent amidation of deamido-NAD to form NAD. Uses ammonia as a nitrogen source.
  Evidence for the pathway: by sequence model

Sub-pathway: quinolinate from iminoaspartate
Step 1 of 1: Quinolinate synthase, gene nadA (BCG9842_B0689), UniProt B7IIT9, EC 2.5.1.72
  iminosuccinate + dihydroxyacetone phosphate => quinolinate + phosphate + 2 H2O + H(+) [RHEA:25888]
  Cofactors: [4Fe-4S] cluster
  Location: Cytoplasm
  Evidence for the pathway: by sequence model
